Organism: Arabidopsis thaliana

Receptors in cell-cell communication lists:
CALS5 (Callose synthase 5): listed by PlantPhoneDB; from interactome2.0

Ligand: XTH16
Protein name: Probable xyloglucan endotransglucosylase/hydrolase protein 16